MNXR130609: glucuronosyltransferase

Reaction: UDP (MNXM1102128) + 5alpha-Dihydroaldosterone beta-D-glucuronide (MNXM166587) = UDP-alpha-D-glucuronate (MNXM1104890) + 5alpha-dihydroaldosterone (MNXM166586)
Not balanced or not checked.
Compounds:
- UDP (MNXM1102128; chebi:58223), C9H11N2O12P2, charge -3, SMILES O=C1C=CN([C@@H]2O[C@H](COP(=O)([O-])OP(=O)([O-])[O-])[C@@H](O)[C@H]2O)C(=O)N1
- 5alpha-Dihydroaldosterone beta-D-glucuronide (MNXM166587; sabiorkM:26689)
- UDP-alpha-D-glucuronate (MNXM1104890; chebi:58052), C15H19N2O18P2, charge -3, SMILES O=C1C=CN([C@@H]2O[C@H](COP(=O)([O-])OP(=O)([O-])O[C@H]3O[C@H](C(=O)[O-])[C@@H](O)[C@H](O)[C@H]3O)[C@@H](O)[C@H]2O)C(=O)N1
- 5alpha-dihydroaldosterone (MNXM166586; chebi:180475), C21H30O5, charge 0, SMILES C[C@]12CCC(=O)C[C@@H]1CC[C@@H]1[C@@H]2[C@@H](O)C[C@]2(C=O)[C@@H](C(=O)CO)CC[C@@H]12
EC numbers: 2.4.1.17 (glucuronosyltransferase)

The same reaction in each source database:
- SABIO-RK 11575: UDPglucuronate + 5alpha-Dihydroaldosterone = UDP + 5alpha-Dihydroaldosterone beta-D-glucuronide
